Reaction: phospholipid sn-1 acylhydrolase
KEGG reaction R12795

Equation
1-Phosphatidyl-D-myo-inositol + H2O <=> 2-Acyl-sn-glycero-3-phospho-1D-myo-inositol + Fatty acid

Compounds
H2O (C00001, H2O)
Fatty acid (C00162, CHO2R)
1-Phosphatidyl-D-myo-inositol (C01194, C11H17O13PR2)
2-Acyl-sn-glycero-3-phospho-1D-myo-inositol (C22400, C10H18O12PR)

Enzymes
phospholipid sn-1 acylhydrolase (EC 3.1.1.118)

Cross-references
RHEA: 35266
